EC 3.5.1.13: aryl-acylamidase (BRENDA) (part 3 of 4)

kcat:
- 0.05 s-1 for N-(2-nitrophenyl)acetamide (pH 8.0, 23°C, butyrylcholinesterase); Homo sapiens [Darvesh 2006]
- 0.58 s-1 for N-(2-nitrophenyl)butanamide (pH 8.0, 23°C, butyrylcholinesterase); Homo sapiens [Darvesh 2006]
- 0.77 s-1 for N-(2-nitrophenyl)propanamide (pH 8.0, 23°C, butyrylcholinesterase); Homo sapiens [Darvesh 2006]
- 1672 s-1 for N-(2-nitrophenyl)trifluoroacetamide (pH 8.0, 23°C, butyrylcholinesterase); Homo sapiens [Darvesh 2006]
- 19.1 s-1 for 4-nitroacetanilide (pH 7.0, 25°C); Nocardia farcinica [Acero 2012]
- 2.8 s-1 for 3',4'-dichloropropionanilide (pH 7.0, 35°C, recombinant enzyme); Paracoccus sp. M1-1 [Shen 2012]
- 2.8 s-1 for N-(3,4-dichlorophenyl) propanamide (pH 7.0, 35°C, recombinant enzyme); Paracoccus sp. M1-1 [Shen 2012]
- 2.8 s-1 for N-(3,4-dichlorophenyl)propanamide (pH 7.0, 35°C); Paracoccus sp. M1-1 [Shen 2012]
- 2.87 s-1 for N-(2-nitrophenyl)pentanamide (pH 8.0, 23°C, butyrylcholinesterase); Homo sapiens [Darvesh 2006]
- 208 s-1 for o-nitroacetanilide; Bos taurus [Montenegro 2009]
- 237 s-1 for N-(2-nitrophenyl)-trifluoroacetamide; Bos taurus [Montenegro 2009]
- 3-6 s-1 for N-(2-nitrophenyl)pentanamide (pH 8.0, 23°C, butyrylcholinesterase); Homo sapiens [Darvesh 2006]
- 3.3 s-1 for N-(2-nitrophenyl)heptanamide (pH 8.0, 23°C, butyrylcholinesterase); Homo sapiens [Darvesh 2006]
- 3.3 s-1 for N-(2-nitrophenyl)octanamide (pH 8.0, 23°C, butyrylcholinesterase); Homo sapiens [Darvesh 2006]
- 3.5 s-1 for hexanoamide; Nocardia farcinica [Heumann 2009]
- 3.83 s-1 for N-(2-nitrophenyl)hexanamide (pH 8.0, 23°C, butyrylcholinesterase); Homo sapiens [Darvesh 2006]
- 4.98 s-1 for N-(2-nitrophenyl)heptanamide (pH 8.0, 23°C, butyrylcholinesterase); Homo sapiens [Darvesh 2006]
- 5.43 s-1 for N-(2-nitrophenyl)octanamide (pH 8.0, 23°C, butyrylcholinesterase); Homo sapiens [Darvesh 2006]
- 5.8 s-1 for p-nitroacetanilide; Nocardia farcinica [Heumann 2009]

kcat/KM:
- 17.72 mM-1 s-1 for 3',4'-dichloropropionanilide (pH 7.0, 35°C, recombinant enzyme); Paracoccus sp. M1-1 [Shen 2012]
- 17.72 mM-1 s-1 for N-(3,4-dichlorophenyl) propanamide (pH 7.0, 35°C, recombinant enzyme); Paracoccus sp. M1-1 [Shen 2012]
- 18 mM-1 s-1 for N-(3,4-dichlorophenyl)propanamide (pH 7.0, 35°C); Paracoccus sp. M1-1 [Shen 2012]

Specific activity:
- substrate specificity, initial reaction rates, overview; Homo sapiens, Pseudomonas fluorescens [Darvesh 2006]
- 0.00002 µmol/min/mg (source tissue: cancerous gut); Homo sapiens [Montenegro 2008a]
- 0.00007 µmol/min/mg (source tissue: blood serum); Homo sapiens [Montenegro 2008a]
- 0.00018 µmol/min/mg (source tissue: healthy gut); Homo sapiens [Montenegro 2008a]
- 0.00018 µmol/min/mg (source tissue: kidney); Homo sapiens [Montenegro 2008a]
- 0.0024 µmol/min/mg (source tissue: cancerous gut); Homo sapiens [Montenegro 2008a]
- 0.0055 µmol/min/mg (source tissue: healthy gut); Homo sapiens [Montenegro 2008a]
- 0.006 µmol/min/mg (source tissue: blood serum); Homo sapiens [Montenegro 2008a]
- 0.0078 µmol/min/mg (source tissue: kidney); Homo sapiens [Montenegro 2008a]
- 0.016 µmol/min/mg; Platyrrhini [Oommen 1979]
- 0.046 µmol/min/mg (liver enzyme); Homo sapiens [George 1981]
- 0.319 µmol/min/mg (substrate: o-nitroacetanilide); Bos taurus [Montenegro 2009]
- 0.328 µmol/min/mg (control serum samples from patients with normal levels of butyrylcholinesterase); Homo sapiens [Boopathy 2007]
- 0.331 µmol/min/mg (control serum samples from patients with normal levels of butyrylcholinesterase); Homo sapiens [Boopathy 2007]
- 0.455 µmol/min/mg (control serum samples from patients with normal levels of butyrylcholinesterase); Homo sapiens [Boopathy 2007]
- 0.55 µmol/min/mg (recombinant purified His-tagged enzyme, pH 8.0, 35°C, substrate 3',4'-dichloropropionanilide); Streptomyces sp. [Ma 2014]
- 0.621 µmol/min/mg (control serum samples from patients with normal levels of butyrylcholinesterase); Homo sapiens [Boopathy 2007]
- 0.649 µmol/min/mg (serum samples of patients with liver dysfunction); Homo sapiens [Boopathy 2007]
- 0.665 µmol/min/mg (serum samples of patients with liver dysfunction); Homo sapiens [Boopathy 2007]
- 0.69 µmol/min/mg (recombinant purified His-tagged enzyme, pH 8.0, 35°C, substrate 2',6'-dimethylacetanilide); Streptomyces sp. [Ma 2014]
- 0.741 µmol/min/mg (serum samples of patients with liver dysfunction); Homo sapiens [Boopathy 2007]
- 0.804 µmol/min/mg (serum samples of patients with liver dysfunction); Homo sapiens [Boopathy 2007]
- 0.806 µmol/min/mg (serum samples of patients with liver dysfunction); Homo sapiens [Boopathy 2007]
- 0.81 µmol/min/mg; Glycine max [Hoagland 1974]
- 0.87 µmol/min/mg (recombinant purified His-tagged enzyme, pH 8.0, 35°C, substrate p-acetotoluidide); Streptomyces sp. [Ma 2014]
- 0.904 µmol/min/mg (serum samples of patients with liver dysfunction); Homo sapiens [Boopathy 2007]
- 0.981 µmol/min/mg (control serum samples from patients with normal levels of butyrylcholinesterase); Homo sapiens [Boopathy 2007]
- 1.061 µmol/min/mg (serum samples of patients with pathological liver dysfunction); Homo sapiens [Boopathy 2007]
- 1.116 µmol/min/mg (serum samples of patients with pathological liver dysfunction); Homo sapiens [Boopathy 2007]
- 1.236 µmol/min/mg (serum samples of patients with liver dysfunction); Homo sapiens [Boopathy 2007]
- 1.381 µmol/min/mg (serum samples of patients with pathological liver dysfunction); Homo sapiens [Boopathy 2007]
- 1.41 µmol/min/mg (serum enzyme); Homo sapiens [George 1981]
- 1.477 µmol/min/mg (serum samples of patients with pathological liver dysfunction); Homo sapiens [Boopathy 2007]
- 1.503 µmol/min/mg (serum samples of patients with pathological liver dysfunction); Homo sapiens [Boopathy 2007]
- 2.4 µmol/min/mg; Nocardia farcinica [Heumann 2009]
- 2.809 µmol/min/mg (serum samples of patients with pathological liver dysfunction); Homo sapiens [Boopathy 2007]
- 20 µmol/min/mg (4-nitroacetanilide, pH 7.0, 25°C); Nocardia farcinica [Acero 2012]
- 27.45 µmol/min/mg; Electrophorus electricus [Checler 1994]
- 3.244 µmol/min/mg (serum samples of patients with pathological liver dysfunction); Homo sapiens [Boopathy 2007]
- 3.785 µmol/min/mg (serum samples of patients with pathological liver dysfunction); Homo sapiens [Boopathy 2007]
- 319.2 µmol/min/mg; Pseudomonas fluorescens [Hammond 1983]
- 39.8 µmol/min/mg (N-(3,4-dichlorophenyl)propanamide, pH 7.0, 35°C); Paracoccus sp. M1-1 [Shen 2012]
- 39.8 µmol/min/mg (purified recombinant His6-tagged PamH, pH 7.0, 35°C); Paracoccus sp. M1-1 [Shen 2012]
- 4.068 µmol/min/mg (serum samples of patients with pathological liver dysfunction); Homo sapiens [Boopathy 2007]

Function:
- the aryl acylamidase activity is associated with cobra venom acetylcholinesterase; Daboia russelii, Naja oxiana, Echis carinatus, Bungarus [Rajesh 2009b]
- the enzyme maintains a core alpha/beta/alpha structure and the G-(GAV)-S-(GS)2-GX-(GSAE)-(GSAVYCT)-X-(LIVMT)-(GSA)-X6-(GSAT)-X-(GA)-X-(DE)-X-(GA)-X-S-(LIVM)-R-X-P-(GSACTL) sequence motif; Paracoccus sp. M1-1 [Shen 2012]
- evolution (PamH belongs to the amidase signature, AS, enzyme family. The Ser-Ser-Lys catalytic residues are highly conserved, indicating that there is an evolutionary relationship between the enzymes in the AS family); Paracoccus sp. M1-1 [Shen 2012]
- evolution (the enzyme belongs to the amidase signature enzyme family); Paracoccus sp. M1-1 [Shen 2012]
- evolution (the enzyme belongs to the nitrilase superfamily, subfamily in branch 13. The enzyme contains highly conserved E41-K107-C141 catalytic triad which is typical for nitrilase superfamily amidases); Streptomyces sp. [Ma 2014]
- physiological function (aryl acylamidase activity of acetylcholinesterase is actively involved in the process of osteoblast differentiation and mineralization); Homo sapiens [Chinnadurai 2018]

Localisation:
- cytosol; Rattus norvegicus [Khanna 1991]
- extracellular; Daboia russelii, Naja oxiana, Echis carinatus, Bungarus [Rajesh 2009b]
- extracellular (serum); Homo sapiens [Manoharan 2006]
- microsome (high activity of enzyme form AAA-2); Rattus norvegicus [Hsu 1982a]
- microsome (serotonin-sensitive enzyme); Platyrrhini [Oommen 1979]
- mitochondrion (low activity of enzyme form AAA-1); Rattus norvegicus [Hsu 1982a]
- mitochondrion (outer membrane); Oryza sativa [Gaynor 1983]
- nucleus (no activity of enzyme form AAA-1, low activity of enzyme form AAA-2); Rattus norvegicus [Hsu 1982a]
- synaptosome (high activity of enzyme form AAA-1); Rattus norvegicus [Hsu 1982a]
- synaptosome (serotonin-sensitive enzyme); Platyrrhini [Oommen 1979]

Source tissue:
- AAA activity shows a correlated expression with esterase activity at all stages, but the relative ratios of AAA to esterase activity are higher at younger stages, developmental expression patterns of AAA and AChE, overview; Gallus gallus [Rajesh 2009a]
- enzyme from liver and erythrocytes are immunologically non-identical with the serum enzyme; Homo sapiens [George 1981]
- halotolerant organism from mangrove swamps; Streptomyces sp. [Ma 2014]
- amniotic fluid; Homo sapiens [Jayanthi 1992]
- basal ganglion; Ovis aries [Majumdar 1984, Majumdar 1982, George 1980]
- blood plasma; Homo sapiens [Manoharan 2006]
- brain; Rattus norvegicus, Platyrrhini, Sus scrofa, Homo sapiens [Hsu 1982b, Oommen 1979, Fujimoto 1976, Paul 1976, Fujimoto 1974, Boopathy 2007]
- brain (embryonic, the aryl acylamidase is associated with acetylcholinesterase in chicken embryonic brain); Gallus gallus [Rajesh 2009a]
- brain (enzyme activity on acetylcholinesterase is high during early chicken brain development, developmental profiles of aryl amidase activities along with acetylcholinesterase and butyrylcholinesterase activities from embryonic days E3 to hatching, E21, in Triton-X-100-solubilized homogenates from chicken embryonic brains, overview); Gallus gallus [Boopathy 2004]
- brain (enzyme form AAA-1 shows highest specific activity in corpus striatum and lowest activity in cerebellum, enzyme form AAA-2 shows highest specific activity in cerebellum and lowest acticity in corpus striatum); Rattus norvegicus [Hsu 1982a]
- bulb; Tulipa gesneriana [Fukuda 1997]
- colon; Homo sapiens [Montenegro 2008a, Montenegro 2008b]
- commercial preparation (acetylcholinesterase); Homo sapiens [Darvesh 2006]
- embryo; Gallus gallus [Boopathy 2004]
- embryo (the aryl amide/acetylcholinesterase ratio decreases 210fold from 4 to 144 hours of development, developmental expression analysis); Danio rerio [Allebrandt 2005]
- erythrocyte; Homo sapiens [George 1981, George 1980, Manoharan 2006]
- fetal serum; Bos taurus [Montenegro 2009]
- gut; Homo sapiens [Montenegro 2008a]
- kidney; Rattus norvegicus, Homo sapiens [Khanna 1991, Montenegro 2008a, Montenegro 2008b]
- leaf; Oryza sativa [Gaynor 1983]
- liver; Homo sapiens, Rattus norvegicus [George 1981, Khanna 1991, Boopathy 2007]
- root; Taraxacum officinale [Hoagland 1975]
- root (roots of seedlings); Glycine max [Hoagland 1974]
- SAOS-2 cell; Homo sapiens [Chinnadurai 2018]
- serum; Homo sapiens, Gallus gallus, Equus caballus [Boopathy 1985, George 1981, Weitnauer 1998, Costagli 1998, Manoharan 2006, Montenegro 2008a, Montenegro 2008b, Boopathy 2007, Masson 2007]
- venom; Daboia russelii, Naja oxiana, Echis carinatus, Bungarus [Rajesh 2009b]

Post-translational modification:
- the changing ratios of amidase to esterase activities in the human sources of the protein probably arise from post-translational modifications in subunits; Homo sapiens [Montenegro 2008a]

Variants:
- C141A (site-directed mutagenesis, inactive mutant); Streptomyces sp. [Ma 2014]
- D70G (peripheral anionic site mutant); Homo sapiens [Masson 2008]
- E41A (site-directed mutagenesis, inactive mutant); Streptomyces sp. [Ma 2014]
- K107A (site-directed mutagenesis, inactive mutant); Streptomyces sp. [Ma 2014]
- K84A (no activity, part of the catalytic triad); Paracoccus sp. M1-1 [Shen 2012]
- K84A (site-directed mutagenesis, the mutant shows no detectable hydrolysis activity); Paracoccus sp. M1-1 [Shen 2012]
- S159A (no activity, part of the catalytic triad); Paracoccus sp. M1-1 [Shen 2012]
- S159A (site-directed mutagenesis, the mutant shows no detectable hydrolysis activity); Paracoccus sp. M1-1 [Shen 2012]
- S183A (no activity, part of the catalytic triad); Paracoccus sp. M1-1 [Shen 2012]
- S183A (site-directed mutagenesis, the mutant shows no detectable hydrolysis activity); Paracoccus sp. M1-1 [Shen 2012]

Subunits:
- protein can polymerize, exists in monomers, dimers, tetramers. The monomeric form shows the highest aryl acylamidase activity; Homo sapiens [Montenegro 2008a]
- structure-activity relationship analysis, overview; Homo sapiens [Darvesh 2006]
- x * 31000, recombinant His-tagged enzyme, SDS-PAGE; Streptomyces sp. [Ma 2014]
- x * 51000, SDS-PAGE, His-tagged protein; Nocardia farcinica [Acero 2012]
- x * 52000, about, sequence calculation; Paracoccus sp. M1-1 [Shen 2012]
- x * 52000, recombinant enzyme, SDS-PAGE, x * 52390, sequence calculation; Paracoccus sp. M1-1 [Shen 2012]
- x * 68000, SDS-PAGE; Homo sapiens [George 1981]
- monomer (1 * 52500, SDS-PAGE); Pseudomonas fluorescens [Hammond 1983]
- monomer Protein is also present as dimer and tetramer, but only the monomer shows aryl acylamidase activity; Homo sapiens [Montenegro 2008b]
- tetramer (4 * 54000 Da, SDS-PAGE, 4 * 50000, calculated from tryptic digest/LC-MS/MS analysis); Nocardia farcinica [Heumann 2009]
- tetramer (sedimentation); Bos taurus [Montenegro 2009]

Molecular weight:
- 130000 Da (gel filtration); Aspergillus oryzae [Nakadai 1978]
- 190000 Da (gel filtration); Nocardia farcinica [Heumann 2009]
- 31000 Da (x * 31000, recombinant His-tagged enzyme, SDS-PAGE); Streptomyces sp. [Ma 2014]
- 50000 Da (4 * 54000 Da, SDS-PAGE, 4 * 50000, calculated from tryptic digest/LC-MS/MS analysis); Nocardia farcinica [Heumann 2009]
- 51000 Da (x * 51000, SDS-PAGE, His-tagged protein); Nocardia farcinica [Acero 2012]
- 52000 Da (gel filtration); Pseudomonas fluorescens [Hammond 1983]
- 52000 Da (x * 52000, about, sequence calculation); Paracoccus sp. M1-1 [Shen 2012]
- 52000 Da (x * 52000, recombinant enzyme, SDS-PAGE, x * 52390, sequence calculation); Paracoccus sp. M1-1 [Shen 2012]
- 52390 Da (x * 52000, recombinant enzyme, SDS-PAGE, x * 52390, sequence calculation); Paracoccus sp. M1-1 [Shen 2012]
- 52500 Da (1 * 52500, SDS-PAGE); Pseudomonas fluorescens [Hammond 1983]
- 54000 Da (4 * 54000 Da, SDS-PAGE, 4 * 50000, calculated from tryptic digest/LC-MS/MS analysis); Nocardia farcinica [Heumann 2009]
- 63000 Da (gel filtration); Glycine max [Hoagland 1974]
- 68000 Da (x * 68000, SDS-PAGE); Homo sapiens [George 1981]
- 75000 Da (gel filtration); Lysinibacillus sphaericus [Engelhardt 1973]

pH optimum:
- 10 (recombinant enzyme, forward reaction); bacterium CSBL00001 [Ko 2010]
- 5-7 (reverse reaction); bacterium CSBL00001 [Ko 2010]
- 5.5 (enzyme form AAA-2); Rattus norvegicus [Hsu 1977]
- 6-9; Rattus norvegicus [Khanna 1991]
- 7; Oryza sativa, Oryza rufipogon, Oryza longistaminata, Oryza officinalis, Oryza collina, Oryza punctata, Oryza alta, Oryza latifolia, Oryza grandiglumis, Oryza ridleyi, Oryza longiglumis, Oryza coarctata [Jun 1990]
- 7 (assay at); Homo sapiens, Gallus gallus, Daboia russelii, Naja oxiana, Echis carinatus, Bungarus [Manoharan 2006, Boopathy 2004, Rajesh 2009a, Rajesh 2009b]
- 7.4-7.8; Taraxacum officinale [Hoagland 1975]
- 7.5 (enzyme form AAA-1); Rattus norvegicus [Hsu 1977]
- 8; Glycine max, Rhodococcus erythropolis, Paracoccus sp. M1-1, Streptomyces sp. [Hoagland 1974, Vaughan 1990, Shen 2012, Ma 2014]
- 8 (assay at); Homo sapiens, Pseudomonas fluorescens, Danio rerio [Darvesh 2006, Allebrandt 2005]
- 8 (hydrolysis of Phe-NH2); Aspergillus oryzae [Nakadai 1978]
- 8 (recombinant enzyme); Paracoccus sp. M1-1 [Shen 2012]
- 8-11; Nocardia farcinica [Heumann 2009]
- 8.5 (hydrolysis of Leu-beta-naphthylamine and Leu-p-nitroanilide); Aspergillus oryzae [Nakadai 1978]
- 8.6; Pseudomonas fluorescens [Hammond 1983, Peterson 2007]
- 9 (hydrolysis of Ala-NH2); Aspergillus oryzae [Nakadai 1978]
- 9.5 (hydrolysis of Leu-NH2); Aspergillus oryzae [Nakadai 1978]

pH range:
- 5.5-10 (activity range); Streptomyces sp. [Ma 2014]
- 5.5-10 (activity range, profile overview); Paracoccus sp. M1-1 [Shen 2012]
- 5.5-10 (pH 5.5: about 50% of maximal activity, pH 10.0: about 80% of maximal activity); Rattus norvegicus [Khanna 1991]
- 6-11; Nocardia farcinica [Heumann 2009]
- 6-9 (activity range); Paracoccus sp. M1-1 [Shen 2012]
- 6.2-8.8 (pH 6.2: 70% of maximal activity, pH 8.8: 84% of maximal activity); Taraxacum officinale [Hoagland 1975]
- 6.5-9 (highly active); Paracoccus sp. M1-1 [Shen 2012]
- 7-12 (pH 7.0: about 50% of maximal activity, pH 12.0: about 30% of maximal activity); Pseudomonas fluorescens [Hammond 1983]
- 8-11 (maximal activity in this range of pH, enzyme is inactive below pH 7.5); Pseudomonas fluorescens [Stein 2002]

Temperature optimum:
- 23 °C (assay at); Homo sapiens, Pseudomonas fluorescens [Darvesh 2006]
- 35 °C; Taraxacum officinale [Hoagland 1975]
- 37 °C; Pseudomonas fluorescens [Peterson 2007]
- 37 °C (assay at); Danio rerio, Gallus gallus, Daboia russelii, Naja oxiana, Echis carinatus, Bungarus [Allebrandt 2005, Boopathy 2004, Rajesh 2009b]
- 37 °C (recombinant enzyme); bacterium CSBL00001 [Ko 2010]
- 40 °C; Oryza ridleyi, Oryza coarctata, Streptomyces sp. [Jun 1990, Ma 2014]
- 40-50 °C (assay at); Homo sapiens, Gallus gallus [Manoharan 2006, Rajesh 2009a]
- 40-50 °C (hydrolysis of Leu-p-nitroanilide); Aspergillus oryzae [Nakadai 1978]
- 45 °C; Pseudomonas fluorescens, Paracoccus sp. M1-1 [Hammond 1983, Shen 2012]
- 45 °C (recombinant enzyme); Paracoccus sp. M1-1 [Shen 2012]
- 50 °C; Oryza sativa, Oryza rufipogon, Oryza longistaminata, Oryza officinalis, Oryza collina, Oryza punctata, Oryza alta, Oryza latifolia, Oryza grandiglumis, Oryza longiglumis [Jun 1990]
- 50 °C (hydrolysis of Leu-beta-naphthylamide); Aspergillus oryzae [Nakadai 1978]
- 50 °C (hydrolysis of Nalpha-benzoyl-DL-Arg p-nitroanilide); Glycine max [Hoagland 1974]
- 50 °C (pH8); Nocardia farcinica [Heumann 2009]

Temperature range:
- 15-60 °C (activity range); Streptomyces sp. [Ma 2014]
- 15-70 °C (activity range, profile overview); Paracoccus sp. M1-1 [Shen 2012]
- 25-55 °C (25°C: about 55% of maximal activity, 55°C: about 40% of maximal activity); Pseudomonas fluorescens [Hammond 1983]

pI:
- 5.13 (isoelectric focusing); Paracoccus sp. M1-1 [Shen 2012]
- 5.13 (isoelectric focusing, recombinant enzyme); Paracoccus sp. M1-1 [Shen 2012]

pH stability:
- 4 (purified recombinant enzyme, 30% activity remaining after 1 h); Paracoccus sp. M1-1 [Shen 2012]
- 4.5 (purified recombinant enzyme, 60% activity remaining after 1 h); Paracoccus sp. M1-1 [Shen 2012]
- 4.5-10 (purified His6-tagged enzyme, over 50% activity remaining within this range after 1 h); Streptomyces sp. [Ma 2014]
- 4.5-10 (purified recombinant enzyme, over 50% activity within this range at 35°C); Paracoccus sp. M1-1 [Shen 2012]
- 5-10 (more than 70% activity after preincubation for 1 h); Paracoccus sp. M1-1 [Shen 2012]
- 5-10 (purified recombinant enzyme, over 70% activity remaining after 1 h); Paracoccus sp. M1-1 [Shen 2012]
- 5-7.5 (stable); Aspergillus oryzae [Nakadai 1978]

Thermal stability:
- 37-40 °C (purified recombinant enzyme, pH 9.0, the half-life of enzyme activity at 37°C is 192 h, and 90% of its activity remain after 3 h incubation at 40°C); bacterium CSBL00001 [Ko 2010]
- 40 °C (9.5 min, 50% loss of activity); Lysinibacillus sphaericus [Engelhardt 1973]
- 40 °C (fairly stable up to 40°C, completely inactivated during 30 min at 60°C); Paracoccus sp. M1-1 [Shen 2012]
- 40 °C (purified His6-tagged enzyme, pH 8.0, stable at for 1 h); Streptomyces sp. [Ma 2014]
- 40 °C (purified recombinant enzyme, fairly stable up to, over 90% activity remaining after 1 h); Paracoccus sp. M1-1 [Shen 2012]
- 40-60 °C (the purified recombinant wild-type enzyme is fairly stable up to 40°C, has 25% residual activity at 50°C after 1 h, and is completely inactivated at 60°C after 30 min); Paracoccus sp. M1-1 [Shen 2012]
- 45 °C (2 min, 50% loss of activity); Lysinibacillus sphaericus [Engelhardt 1973]
- 45 °C (5 min, enzyme retains high activity); Taraxacum officinale [Hoagland 1975]
- 45 °C (5 min, stable up to); Glycine max [Hoagland 1974]
- 45 °C (purified recombinant enzyme, 3 h, pH 9.0, stable up to); bacterium CSBL00001 [Ko 2010]
- 45-50 °C (purified His6-tagged enzyme, pH 8.0, 1 h, 50% activity remaining); Streptomyces sp. [Ma 2014]
- 46-48 °C (5 min, 50% loss of activity); Taraxacum officinale [Hoagland 1975]
- 50 °C (0.5 min, 50% loss of activity); Lysinibacillus sphaericus [Engelhardt 1973]
- 50 °C (25% residual activity after 1 h at 50°C, completely inactivated during 30 min at 60°C); Paracoccus sp. M1-1 [Shen 2012]
- 50 °C (half life time: 35 min); Nocardia farcinica [Heumann 2009]
- 50 °C (purified recombinant enzyme, 25% activity remaining after 1 h); Paracoccus sp. M1-1 [Shen 2012]
- 50 °C (stable up to); Aspergillus oryzae [Nakadai 1978]
- 55 °C (purified recombinant enzyme, 3 h, pH 9.0, 50% activity remaining); bacterium CSBL00001 [Ko 2010]
- 60 °C (20 min, complete inactivation); Pseudomonas fluorescens [Hammond 1983]
- 60 °C (purified His6-tagged enzyme, pH 8.0, 1 h, inactivation); Streptomyces sp. [Ma 2014]
- 60 °C (purified recombinant enzyme, 30 min, complete inactivation); Paracoccus sp. M1-1 [Shen 2012]
- 60 °C (stable for at least 90 min); Aspergillus oryzae [Nakadai 1978]
- 68 °C (5 min, complete inactivation); Taraxacum officinale [Hoagland 1975]
- 70 °C (10 min, complete inactivation); Aspergillus oryzae [Nakadai 1978]
- 70 °C (purified recombinant enzyme, 3 h, pH 9.0, inactivation); bacterium CSBL00001 [Ko 2010]

Stability:
- urea, 6 M, irreversible inactivation; Lysinibacillus sphaericus [Engelhardt 1973]

Storage:
- -15°C, stable for 3 months; Lysinibacillus sphaericus [Engelhardt 1973]
- -15°C, stable for several months; Glycine max [Hoagland 1974]
- -18°C, 1 week, 18% loss of activity; Nocardia farcinica [Heumann 2009]
- 25°C, 1 week, 5% loss of activity; Nocardia farcinica [Heumann 2009]
- 4°C or 20°C, stable for 420 min; Pseudomonas fluorescens [Hammond 1983]
- 4°C, storage after freeze-drying in buffer containing 5% lactose, about 12% loss of activity; Pseudomonas fluorescens [Hammond 1983]
- rapid loss of activity during purification and storage in Tris-HCl (10 mM, pH 8.0) buffer at 4°C or 20°C, with the addition of 10% glycerol and 50 mM NaCl prior to freezing activity is maintained for up to 3 months with only marginal losses; Paracoccus sp. M1-1 [Shen 2012]

References:
[Boopathy 1985] Boopathy, R.; Balasubramanian, A.S. Chemical modification of the bifunctional human serum pseudocholinesterase. Effect on the pseudocholinesterase and aryl acylamidase activities (1985), Eur. J. Biochem., 151, 351-360.
[Majumdar 1984] Majumdar, R.; Balasubramanian, A.S. Chemical modification of acetylcholinesterase from eel and basal ganglia: effect on the acetylcholinesterase and aryl acylamidase activities (1984), Biochemistry, 23, 4088-4093.
[Gaynor 1983] Gaynor, J.J.; Still, C.C. Subcellular localization of rice leaf aryl acylamidase activity (1983), Plant Physiol., 72, 80-85.
[Hammond 1983] Hammond, P.M.; Price, C.P.; Scawen, M.C. Purification and properties of aryl acylamidase from Pseudomonas fluorescens ATCC 39004 (1983), Eur. J. Biochem., 132, 651-655.
[Hsu 1982a] Hsu, L.L. Brain aryl acylamidase (1982), Int. J. Biochem., 14, 1037-1042.
[Hsu 1982b] Hsu, L.L.; Halaris, A.E.; Freedman, D.X. Rat brain aryl acylamidase: further characterization of multiple forms (1982), Int. J. Biochem., 14, 581-584.
[Majumdar 1982] Majumdar, R.; Balasubramanian, A.S. Essential and non-essential phosphatidylinositol residues in acetylcholinesterase and arylacylamidase of sheep basal ganglia (1982), FEBS Lett., 146, 335-338.
[George 1981] George, S.T.; Balasubramanian, A.S. The aryl acylamidases and their relationship to cholinesterases in human serum, erythrocyte and liver (1981), Eur. J. Biochem., 121, 177-186.
[George 1980] George, S.T.; Balasubramanian, A.S. The identity of the serotonin-sensitive aryl acylamidase with acetylcholinesterase from human erythrocytes, sheep basal ganglia and electric eel (1980), Eur. J. Biochem., 111, 511-524.
[Oommen 1979] Oommen, A.; Balasubramanian, A.S. The association of the serotonin-sensitive aryl acylamidase with acetylcholinesterase in the monkey brain (1979), Eur. J. Biochem., 94, 135-143.
[Nakadai 1978] Nakadai, T.; Nasuno, S. Properties of arylamidase from Aspergillus oryzae (1978), Agric. Biol. Chem., 42, 1291-1292.
[Hsu 1977] Hsu, L.L.; Paul, S.M.; Halaris, A.E.; Freedman, D.X. Rat brain aryl acylamidase: multiple forms and inhibition effects of LSD, serotonin and related compounds (1977), Life Sci., 20, 857-866.
[Fujimoto 1976] Fujimoto, D. Serotonin-sensitive aryl acylamidase activity of acetylcholinesterase (1976), FEBS Lett., 71, 121-123.
[Paul 1976] Paul, S.M.; Halaris, A.E. Rat brain de-acetylating activity: stereospecific inhibition by LSD and serotonin-related compounds (1976), Biochem. Biophys. Res. Commun., 70, 207-211.
[Hoagland 1975] Hoagland, R.E. Hydrolysis of 3',4'-dichloropropionanilide by an aryl acylamidase from Taraxacum officinale (1975), Phytochemistry, 14, 383-386.
[Hoagland 1974] Hoagland, R.E.; Graf, G. The purification and properties of an amidohydrolase from soybean (1974), Can. J. Biochem., 52, 903-910.
[Fujimoto 1974] Fujimoto, D. Serotonin-sensitive aryl acylamidase in rat brain (1974), Biochem. Biophys. Res. Commun., 61, 72-74.
[Engelhardt 1973] Engelhardt, G.; Wallnoefer, P.R. Purification and properties of an aryl acylamidase of Bacillus sphaericus, catalyzing the hydrolysis of various phenylamide herbicides and fungicides (1973), Appl. Microbiol., 26, 709-718.
[Khanna 1991] Khanna, P.; Kaur, S.; Sanwal, G.G.; Ali, B. Characteristics of a cytosolic arylacylamidase metabolizing thiacetazone (1991), J. Pharmacol. Exp. Ther., 262, 1225-1231.
[Jun 1990] Jun, C.J.; Matsunaka, S. The propanil hydrolyzing enzyme aryl acylamidase in the wild rices of genus Oryza (1990), Pestic. Biochem. Physiol., 38, 26-33.
[Weitnauer 1998] Weitnauer, E.; Robitzki, A.; Layer, P.G. Aryl acylamidase activity exhibited by butyrylcholinesterase is higher in chick than in horse, but much lower than in fetal calf serum (1998), Neurosci. Lett., 254, 153-156.
[Fukuda 1997] Fukuda, K.; Matsumoto, T.; Hagiwara, K.; Fujimoto, Z.; Mizuno, H. Crystallization and preliminary X-ray diffraction studies of turnip aryl acylamidase: a key enzyme in plant herbicide detoxification (1997), Acta Crystallogr. Sect. D, 53, 342-344.
[Costagli 1998] Costagli, C.; Galli, A. Inhibition of cholinesterase-associated aryl acylamidase activity by anticholinesterase agents: focus on drugs potentially effective in Alzheimer's disease (1998), Biochem. Pharmacol., 55, 1733-1737.
[Vaughan 1990] Vaughan, P.A.; Hall, G.F.; Best, D.J. Aryl acylamidase from Rhodococcus erythropolis NCIB 12273 (1990), Appl. Microbiol. Biotechnol., 34, 42-46.
[Checler 1994] Checler, F.; Grassi, J.; Vincent, J.P. Cholinesterases display genuine arylamidase activity but are totally devoid of intrinsic peptidase activities (1994), J. Neurochem., 62, 756-763.
[Jayanthi 1992] Jayanthi, L.D.; Balasubramanian, N.; Balasubramanian, A.S. Cholinesterases exhibiting aryl acylamidase activity in human amniotic fluid (1992), Clin. Chim. Acta, 205, 157-166.
[Stein 2002] Stein, R.L. Enzymatic hydrolysis of p-nitroacetanilide: mechanistic studies of the aryl acylamidase from Pseudomonas fluorescens (2002), Biochemistry, 41, 991-1000.
[Manoharan 2006] Manoharan, I.; Boopathy, R. Diisopropylfluorophosphate-sensitive aryl acylamidase activity of fatty acid free human serum albumin (2006), Arch. Biochem. Biophys., 452, 186-188.
[Darvesh 2006] Darvesh, S.; McDonald, R.S.; Darvesh, K.V.; Mataija, D.; Mothana, S.; Cook, H.; Carneiro, K.M.; Richard, N.; Walsh, R.; Martin, E. On the active site for hydrolysis of aryl amides and choline esters by human cholinesterases (2006), Bioorg. Med. Chem., 14, 4586-4599.
[Allebrandt 2005] Allebrandt, K.V.; Rajesh, V.; Layer, P.G. Expression of acetylcholinesterase (AChE) and aryl acylamidase (AAA) during early zebrafish embryogenesis (2005), Chem. Biol. Interact., 157-158, 353-355.
[Boopathy 2004] Boopathy, R.; Layer, P.G. Aryl acylamidase activity on acetylcholinesterase is high during early chicken brain development (2004), Protein J., 23, 325-333.
[Peterson 2007] Peterson, M.E.; Daniel, R.M.; Danson, M.J.; Eisenthal, R. The dependence of enzyme activity on temperature: determination and validation of parameters. [Erratum to document cited in CA146:333035] (2007), Biochem. J., 403, 615.
[Montenegro 2008a] Montenegro, M.F.; Moral-Naranjo, M.T.; de la Cadena, M.P.; Campoy, F.J.; Munoz-Delgado, E.; Vidal, C.J. Human butyrylcholinesterase components differ in aryl acylamidase activity (2008), Biol. Chem., 389, 425-432.
[Montenegro 2008b] Montenegro, M.F.; Moral-Naranjo, M.T.; Paez de la Cadena, M.; Campoy, F.J.; Munoz-Delgado, E.; Vidal, C.J. The level of aryl acylamidase activity displayed by human butyrylcholinesterase depends on its molecular distribution (2008), Chem. Biol. Interact., 175, 336-339.
[Boopathy 2007] Boopathy, R.; Rajesh, R.V.; Darvesh, S.; Layer, P.G. Human serum cholinesterase from liver pathological samples exhibit highly elevated aryl acylamidase activity (2007), Clin. Chim. Acta, 380, 151-156.
[Masson 2007] Masson, P.; Froment, M.T.; Darvesh, S.; Schopfer, L.M.; Lockridge, O. Aryl acylamidase activity of human serum albumin with o-nitrotrifluoroacetanilide as the substrate (2007), J. Enzyme Inhib. Med. Chem., 22, 463-469.
[Heumann 2009] Heumann, S.; Eberl, A.; Fischer-Colbrie, G.; Pobeheim, H.; Kaufmann, F.; Ribitsch, D.; Cavaco-Paulo, A.; Guebitz, G.M. A novel aryl acylamidase from Nocardia farcinica hydrolyses polyamide (2009), Biotechnol. Bioeng., 102, 1003-1011.
[Masson 2008] Masson, P.; Froment, M.T.; Gillon, E.; Nachon, F.; Lockridge, O.; Schopfer, L.M. Kinetic analysis of effector modulation of butyrylcholinesterase-catalysed hydrolysis of acetanilides and homologous esters (2008), FEBS J., 275, 2617-2631.
[Montenegro 2009] Montenegro, M.F.; Moral-Naranjo, M.T.; Munoz-Delgado, E.; Campoy, F.J.; Vidal, C.J. Hydrolysis of acetylthiocoline, o-nitroacetanilide and o-nitrotrifluoroacetanilide by fetal bovine serum acetylcholinesterase (2009), FEBS J., 276, 2074-2083.
[Rajesh 2009a] Rajesh, R.V.; Chitra, L.; Layer, P.G.; Boopathy, R. The aryl acylamidase activity is much more sensitive to Alzheimer drugs than the esterase activity of acetylcholinesterase in chicken embryonic brain (2009), Biochimie, 91, 1087-1094.
[Rajesh 2009b] Rajesh, R.V.; Layer, P.G.; Boopathy, R. High aryl acylamidase activity associated with cobra venom acetylcholinesterase: biological significance (2009), Biochimie, 91, 1450-1456.
[Ko 2010] Ko, H.J.; Lee, E.W.; Bang, W.G.; Lee, C.K.; Kim, K.H.; Choi, I.G. Molecular characterization of a novel bacterial aryl acylamidase belonging to the amidase signature enzyme family (2010), Mol. Cells, 29, 485-492.
[Shen 2012] Shen, W.; Chen, H.; Jia, K.; Ni, J.; Yan, X.; Li, S. Cloning and characterization of a novel amidase from Paracoccus sp. M-1, showing aryl acylamidase and acyl transferase activities (2012), Appl. Microbiol. Biotechnol., 94, 1007-1018.
[Acero 2012] Acero, E.; Ribitsch, D.; Rodriguez, R.; Dellacher, A.; Zitzenbacher, S.; Marold, A.; Greimel, K.; Schroeder, M.; Kandelbauer, A.; Heumann, S.; Nyanhongo, G.; Schwab, H.; Guebitz, G. Two-step enzymatic functionalisation of polyamide with phenolics (2012), J. Mol. Catal. B, 79, 54-60.
[Ma 2014] Ma, Y.; Xu, W.; Zhang, J.; Zhang, S.; Hong, K.; Deng, Z.; Sun, Y. Nitrilase superfamily aryl acylamidase from the halotolerant mangrove Streptomyces sp. 211726 (2014), Appl. Microbiol. Biotechnol., 98, 8583-8590.
[Chinnadurai 2018] Chinnadurai, R.K.; Saravanaraman, P.; Boopathy, R. The significance of aryl acylamidase activity of acetylcholinesterase in osteoblast differentiation and mineralization (2018), Mol. Cell. Biochem., 440, 199-208 .